3 reactions in ModelSEED biochemistry, ordered through shared intermediates.

1. NADP + CAI-1 <=> NADPH + H+ + DK-CAI-1
  unnamed reaction, rxn46280; dG'0 6.4 +/- 0.3 kcal/mol (eQuilibrator)
2. NH3 + DK-CAI-1 => H2O + H+ + 3-aminotridec-2-en-4-one
  unnamed reaction, rxn40521; EC 3.5.99.-
3. S-Adenosyl-L-methionine + Decanoyl-CoA => CoA + CO2 + H+ + 5-Methylthioadenosine + 3-aminotridec-2-en-4-one
  unnamed reaction, rxn48554

These steps belong to the MetaCyc pathway autoinducer CAI-1 biosynthesis.
Classes: Autoinducer Biosynthesis; Secondary Metabolite Biosynthesis